# 7BS N3-cytosine RNA methyltransferases
Organism: Homo sapiens
Source: HGNC, mainclass

Members (4):
- METTL2A, METTL2B, METTL6, METTL8